Subunit: PDE4D
Organism: Homo sapiens

Complexes listed under this subunit:
PDE4D x12 [PDB; PDB:6njh, PDB:7yqf, PDB:6f8u, PDB:7ab9, PDB:2fm5, PDB:3sl3, PDB:3sl8, PDB:8zqw]